ammonia oxidation IV (autotrophic ammonia oxidizers)

Source: MetaCyc pathway diagram

Identifier: PWY-7082

Processes:
1. A(H2) + ammonia + O2 => A + H2O + hydroxylamine
   catalysed by: PMMOH (PmoC, PmoB, PmoA); ammonia monooxygenase (ammonia monooxygenase α subunit, ammonia monooxygenase β subunit) (needs or is activated by Cu2+ [membrane]) (inhibited by diethyldithiocarbamate [membrane], allylthiourea [membrane]); AMO (AmoA, AmoB, AmoC) (needs or is activated by Fe2+, Zn2+, Cu2+) (inhibited by allylthiourea, acetylene, hydrogen cyanide, xanthate, carbon disulfide, nitrapyrin)
2. 4 an oxidized c-type cytochrome [extracellular region] + H2O + hydroxylamine => 4 a reduced c-type cytochrome [extracellular region] + 5 H+ + nitrite
   catalysed by: CytL (needs or is activated by hydrogen cyanide [outer membrane-bounded periplasmic space], 8-hydroxyquinoline [outer membrane-bounded periplasmic space], phenazine methosulfate [outer membrane-bounded periplasmic space]); CytL; Otr [outer membrane-bounded periplasmic space]; Hao (needs or is activated by atabrine, p-hydroxymercuribenzoate) (inhibited by hydrazine, diethyldithiocarbamate, salicylaldoxime, o-phenanthroline, 2,2'-dipyridyl, allylthiourea)
3. a reduced cytochrome c554 + an oxidized c-type cytochrome => a reduced c-type cytochrome + an oxidized cytochrome c554
   catalysed by: Hcy
4. 2 a reduced c-type cytochrome [extracellular region] + UQ + 2 H+ [extracellular region] <=> 2 an oxidized c-type cytochrome [extracellular region] + UQH2
   catalysed by: CycB [membrane]; ubiquinol-cytochrome c oxidoreductase (at3g16480, at3g02090, at3g27240, Rieske iron-sulfur subunit, cytochrome b) (inhibited by antimycin A [mitochondrial membrane part]); YHR001W-A
